# Enzymes (part 6 of 31)
KEGG BRITE hierarchy ko01000

[1. Oxidoreductases]
      K08134 P3H1; procollagen-proline 3-dioxygenase 1 [EC:1.14.11.7]
      K22459 P3H2; procollagen-proline 3-dioxygenase 2 [EC:1.14.11.7]
      K22460 P3H3; procollagen-proline 3-dioxygenase 3 [EC:1.14.11.7]
    1.14.11.8 trimethyllysine dioxygenase
      K00474 TMLHE; trimethyllysine dioxygenase [EC:1.14.11.8]
    1.14.11.9 flavanone 3-dioxygenase
      K00475 F3H; naringenin 3-dioxygenase [EC:1.14.11.9]
    1.14.11.10 pyrimidine-deoxynucleoside 1'-dioxygenase
    1.14.11.11 hyoscyamine (6S)-dioxygenase
      K12692 H6H; hyoscyamine (6S)-dioxygenase / 6beta-hydroxyhyoscyamine epoxidase [EC:1.14.11.11 1.14.20.13]
    1.14.11.12 gibberellin-44 dioxygenase
      K05282 GA20ox; gibberellin-44 dioxygenase [EC:1.14.11.12]
    1.14.11.13 gibberellin 2beta-dioxygenase
      K04125 GA2ox; gibberellin 2beta-dioxygenase [EC:1.14.11.13]
    1.14.11.15 gibberellin 3beta-dioxygenase
      K04124 GA3ox; gibberellin 3beta-dioxygenase [EC:1.14.11.15]
    1.14.11.16 peptide-aspartate beta-dioxygenase
      K00476 ASPH; aspartate beta-hydroxylase [EC:1.14.11.16]
    1.14.11.17 taurine dioxygenase
      K03119 tauD; taurine dioxygenase [EC:1.14.11.17]
    1.14.11.18 phytanoyl-CoA dioxygenase
      K00477 PHYH; phytanoyl-CoA hydroxylase [EC:1.14.11.18]
    1.14.11.20 deacetoxyvindoline 4-hydroxylase
      K12697 D4H; deacetoxyvindoline 4-hydroxylase [EC:1.14.11.20]
    1.14.11.21 clavaminate synthase
      K12675 cs; clavaminate synthase [EC:1.14.11.21]
    1.14.11.24 2'-deoxymugineic-acid 2'-dioxygenase
      K18054 IDS3_2; 2'-deoxymugineic-acid 2'-dioxygenase / mugineic-acid 3-dioxygenase [EC:1.14.11.24 1.14.11.25]
    1.14.11.25 mugineic-acid 3-dioxygenase
      K18054 IDS3_2; 2'-deoxymugineic-acid 2'-dioxygenase / mugineic-acid 3-dioxygenase [EC:1.14.11.24 1.14.11.25]
    1.14.11.26 deacetoxycephalosporin-C hydroxylase
      K12745 cefF; deacetoxycephalosporin-C hydroxylase [EC:1.14.11.26]
    1.14.11.27 [histone H3]-dimethyl-L-lysine36 demethylase
      K10276 FBXL10_11, KDM2; F-box and leucine-rich repeat protein 10/11 [EC:1.14.11.27]
      K24444 JMJ30; [histone H3]-dimethyl/trimethyl-L-lysine36 demethylase [EC:1.14.11.27 1.14.11.-]
    1.14.11.28 proline 3-hydroxylase
      K20149 P3H; proline 3-hydroxylase [EC:1.14.11.28]
    1.14.11.29 hypoxia-inducible factor-proline dioxygenase
      K09592 EGLN, HPH; hypoxia-inducible factor prolyl hydroxylase [EC:1.14.11.29]
    1.14.11.30 hypoxia-inducible factor-asparagine dioxygenase
      K18055 HIF1AN; hypoxia-inducible factor 1-alpha inhibitor (HIF hydroxylase) [EC:1.14.11.30]
    1.14.11.31 thebaine 6-O-demethylase
      K14976 T6ODM; thebaine 6-O-demethylase [EC:1.14.11.31]
    1.14.11.32 codeine 3-O-demethylase
      K14975 CODM; codeine 3-O-demethylase [EC:1.14.11.32]
    1.14.11.33 DNA oxidative demethylase
      K03919 alkB; DNA oxidative demethylase [EC:1.14.11.33]
      K10859 ALKBH2; DNA oxidative demethylase [EC:1.14.11.33]
    1.14.11.35 1-deoxypentalenic acid 11beta-hydroxylase
      K18056 pntH, ptlH; 1-deoxypentalenic acid 11beta-hydroxylase [EC:1.14.11.35]
    1.14.11.36 pentalenolactone F synthase
      K18057 pntD, penD, ptlD; pentalenolactone F synthase [EC:1.14.11.36]
    1.14.11.37 kanamycin B dioxygenase
      K20574 kanJ, kacB; kanamycin B dioxygenase [EC:1.14.11.37]
    1.14.11.38 verruculogen synthase
      K17825 FTMF; verruculogen synthase [EC:1.14.11.38]
    1.14.11.39 L-asparagine hydroxylase
      K18058 asnO; L-asparagine oxygenase [EC:1.14.11.39]
    1.14.11.40 enduracididine beta-hydroxylase
      K20157 mppO; enduracididine beta-hydroxylase [EC:1.14.11.40]
    1.14.11.41 L-arginine hydroxylase
      K20612 vioC; L-arginine hydroxylase [EC:1.14.11.41]
    1.14.11.42 tRNAPhe (7-(3-amino-3-carboxypropyl)wyosine37-C2)-hydroxylase
      K18066 TYW5; tRNA wybutosine-synthesizing protein 5 [EC:1.14.11.42]
    1.14.11.43 (S)-dichlorprop dioxygenase (2-oxoglutarate)
      K21728 sdpA; (S)-dichlorprop dioxygenase (2-oxoglutarate) [EC:1.14.11.43]
    1.14.11.44 (R)-dichlorprop dioxygenase (2-oxoglutarate)
      K21729 rdpA; (R)-dichlorprop dioxygenase (2-oxoglutarate) [EC:1.14.11.44]
    1.14.11.45 L-isoleucine 4-hydroxylase
      K20418 ido; L-isoleucine 4-hydroxylase [EC:1.14.11.45]
    1.14.11.46 2-aminoethylphosphonate dioxygenase
      K21195 phnY; 2-aminoethylphosphonate dioxygenase [EC:1.14.11.46]
    1.14.11.47 [50S ribosomal protein L16]-arginine 3-hydroxylase
      K18850 ycfD; 50S ribosomal protein L16 3-hydroxylase [EC:1.14.11.47]
    1.14.11.48 xanthine dioxygenase
      K23516 XAN1; xanthine dioxygenase [EC:1.14.11.48]
    1.14.11.49 uridine-5'-phosphate dioxygenase
      K25061 lipL; uridine-5'-phosphate dioxygenase [EC:1.14.11.49]
    1.14.11.51 DNA N6-methyladenine demethylase
      K10765 ALKBH1; alkylated DNA repair protein alkB homolog 1 [EC:1.14.11.51 4.2.99.18 1.14.11.-]
      K10766 ALKBH4; DNA N6-methyl adenine demethylase [EC:1.14.11.51]
    1.14.11.52 validamycin A dioxygenase
      K21036 vldW; validamycin A dioxygenase [EC:1.14.11.52]
    1.14.11.53 mRNA N6-methyladenine demethylase
      K10767 ALKBH5; mRNA N6-methyladenine demethylase [EC:1.14.11.53]
      K19469 FTO; mRNA N6-methyladenine demethylase [EC:1.14.11.53]
    1.14.11.54 mRNA N1-methyladenine demethylase
      K10860 ALKBH3, DEPC1; mRNA N1-methyladenine demethylase [EC:1.14.11.54]
    1.14.11.55 ectoine hydroxylase
      K10674 ectD; ectoine hydroxylase [EC:1.14.11.55]
    1.14.11.56 L-proline cis-4-hydroxylase
      K21614 p4H; L-proline cis-4-hydroxylase [EC:1.14.11.56]
    1.14.11.57 L-proline trans-4-hydroxylase
      K21615 E1.14.11.57; L-proline 4-hydroxylase [EC:1.14.11.57]
    1.14.11.58 ornithine lipid ester-linked acyl 2-hydroxylase
      K22616 olsC; ornithine lipid ester-linked acyl 2-hydroxylase [EC:1.14.11.58]
    1.14.11.59 2,4-dihydroxy-1,4-benzoxazin-3-one-glucoside dioxygenase
      K13229 BX6; 2,4-dihydroxy-1,4-benzoxazin-3-one-glucoside dioxygenase [EC:1.14.11.59]
    1.14.11.60 scopoletin 8-hydroxylase
      K23145 S8H; scopoletin 8-hydroxylase [EC:1.14.11.60]
    1.14.11.61 feruloyl-CoA 6-hydroxylase
      K06892 F6H; feruloyl-CoA 6-hydroxylase [EC:1.14.11.61]
      K23378 DIOX4, IB2; feruloyl-CoA 6-hydroxylase / trans-4-coumaroyl-CoA 2-hydroxylase [EC:1.14.11.61 1.14.11.62]
    1.14.11.62 trans-4-coumaroyl-CoA 2-hydroxylase
      K23378 DIOX4, IB2; feruloyl-CoA 6-hydroxylase / trans-4-coumaroyl-CoA 2-hydroxylase [EC:1.14.11.61 1.14.11.62]
    1.14.11.63 peptidyl-lysine (3S)-dioxygenase
      K19219 JMJD7; peptidyl-lysine (3S)-dioxygenase / protease [EC:1.14.11.63 3.4.-.-]
    1.14.11.64 glutarate dioxygenase
      K15737 csiD; glutarate dioxygenase [EC:1.14.11.64]
    1.14.11.65 [histone H3]-dimethyl-L-lysine9 demethylase
      K00478 HR; [histone H3]-dimethyl-L-lysine9 demethylase [EC:1.14.11.65]
      K11445 KDM7A, JHDM1D; [histone H3]-dimethyl-L-lysine9 demethylase [EC:1.14.11.65 1.14.11.-]
      K15601 KDM3; [histone H3]-dimethyl-L-lysine9 demethylase [EC:1.14.11.65]
      K19415 PHF8, JHDM1F; [histone H3]-dimethyl-L-lysine9 demethylase [EC:1.14.11.65 1.14.11.-]
    1.14.11.66 [histone H3]-trimethyl-L-lysine9 demethylase
      K06709 KDM4, JMJD2, JHDM3; [histone H3]-trimethyl-L-lysine9/36 demethylase [EC:1.14.11.66 1.14.11.69]
      K21760 RIOX2, MINA; protein-L-histidine (3S)-3-hydroxylase / [histone H3]-trimethyl-L-lysine9 demethylase [EC:1.14.11.79 1.14.11.66]
    1.14.11.67 [histone H3]-trimethyl-L-lysine4 demethylase
      K11446 KDM5, JARID1; [histone H3]-trimethyl-L-lysine4 demethylase [EC:1.14.11.67]
      K16914 RIOX1, NO66; protein-L-histidine (3S)-3-hydroxylase / [histone H3]-trimethyl-L-lysine4/36 demethylase [EC:1.14.11.79 1.14.11.67 1.14.11.69]
    1.14.11.68 [histone H3]-trimethyl-L-lysine27 demethylase
      K11447 UTX, KDM6A; lysine-specific demethylase 6A [EC:1.14.11.68]
      K11448 KDM6B, JMJD3; lysine-specific demethylase 6B [EC:1.14.11.68]
      K23742 UTY, KDM6C; lysine-specific demethylase 6C [EC:1.14.11.68]
    1.14.11.69 [histone H3]-trimethyl-L-lysine36 demethylase
      K06709 KDM4, JMJD2, JHDM3; [histone H3]-trimethyl-L-lysine9/36 demethylase [EC:1.14.11.66 1.14.11.69]
      K16914 RIOX1, NO66; protein-L-histidine (3S)-3-hydroxylase / [histone H3]-trimethyl-L-lysine4/36 demethylase [EC:1.14.11.79 1.14.11.67 1.14.11.69]
      K19799 RPH1; DNA damage-responsive transcriptional repressor / [histone H3]-trimethyl-L-lysine36 demethylase [EC:1.14.11.69]
    1.14.11.70 7-deoxycylindrospermopsin hydroxylase
      K24001 cyrI; 7-deoxycylindrospermopsin hydroxylase [EC:1.14.11.70]
    1.14.11.71 methylphosphonate hydroxylase
      K23996 phnY; methylphosphonate hydroxylase [EC:1.14.11.71]
    1.14.11.72 [2-(trimethylamino)ethyl]phosphonate dioxygenase
      K24291 tmpA; [2-(trimethylamino)ethyl]phosphonate dioxygenase [EC:1.14.11.72]
    1.14.11.73 [protein]-arginine 3-hydroxylase
      K10277 KDM8, JMJD5; [protein]-arginine 3-hydroxylase / protease [EC:1.14.11.73 3.4.-.-]
    1.14.11.74 L-isoleucine 31-dioxygenase
      K24448 hilA; L-isoleucine 31-dioxygenase [EC:1.14.11.74]
    1.14.11.75 31-hydroxy-L-isoleucine 4-dioxygenase
      K24449 hliB; 31-hydroxy-L-isoleucine 4-dioxygenase [EC:1.14.11.75]
    1.14.11.76 L-glutamate 3(R)-hydroxylase
      K24701 IBOH; L-glutamate 3(R)-hydroxylase [EC:1.14.11.76]
    1.14.11.77 alkyl sulfatase
      K22303 atsK; alkyl sulfatase [EC:1.14.11.77]
    1.14.11.78 (R)-3-[(carboxymethyl)amino]fatty acid dioxygenase/decarboxylase
      K25987 scoE, mmaE; (R)-3-[(carboxymethyl)amino]fatty acid dioxygenase/decarboxylase [EC:1.14.11.78]
    1.14.11.79 protein-L-histidine (3S)-3-hydroxylase
      K16914 RIOX1, NO66; protein-L-histidine (3S)-3-hydroxylase / [histone H3]-trimethyl-L-lysine4/36 demethylase [EC:1.14.11.79 1.14.11.67 1.14.11.69]
      K21760 RIOX2, MINA; protein-L-histidine (3S)-3-hydroxylase / [histone H3]-trimethyl-L-lysine9 demethylase [EC:1.14.11.79 1.14.11.66]
    1.14.11.80 methylcytosine dioxygenase
      K13097 TET1; methylcytosine dioxygenase [EC:1.14.11.80]
      K24309 TET2_3; methylcytosine dioxygenase TET2/3 [EC:1.14.11.80]
    1.14.11.81 (-)-cyclopenine synthase
      K26347 ASQJ; (-)-cyclopenine synthase [EC:1.14.11.81]
    1.14.11.82 5-dehydro-6-demethoxyfumagillol dioxygenase
      K22570 AF480; 5-dehydro-6-demethoxyfumagillol dioxygenase [EC:1.14.11.82]
    1.14.11.83 2,4-dichlorophenoxyacetate dioxygenase
      K06912 tfdA; 2,4-dichlorophenoxyacetate dioxygenase [EC:1.14.11.83]
    1.14.11.84 sulfoquinovose dioxygenase
      K29133 sqoD; sulfoquinovose dioxygenase [EC:1.14.11.84]
  1.14.12 With NADH or NADPH as one donor, and incorporation of two atoms of oxygen into the other donor
    1.14.12.1 anthranilate 1,2-dioxygenase (deaminating, decarboxylating)
      K05599 antA; anthranilate 1,2-dioxygenase (deaminating, decarboxylating) large subunit [EC:1.14.12.1]
      K05600 antB; anthranilate 1,2-dioxygenase (deaminating, decarboxylating) small subunit [EC:1.14.12.1]
      K16319 andAc; anthranilate 1,2-dioxygenase large subunit [EC:1.14.12.1]
      K16320 andAd; anthranilate 1,2-dioxygenase small subunit [EC:1.14.12.1]
    1.14.12.3 benzene 1,2-dioxygenase
      K03268 todC1, bedC1, tcbAa; benzene/toluene/chlorobenzene dioxygenase subunit alpha [EC:1.14.12.3 1.14.12.11 1.14.12.26]
      K16268 todC2, bedC2, tcbAb; benzene/toluene/chlorobenzene dioxygenase subunit beta [EC:1.14.12.3 1.14.12.11 1.14.12.26]
    1.14.12.7 phthalate 4,5-dioxygenase
      K18068 pht3; phthalate 4,5-dioxygenase [EC:1.14.12.7]
    1.14.12.8 4-sulfobenzoate 3,4-dioxygenase
    1.14.12.9 4-chlorophenylacetate 3,4-dioxygenase
    1.14.12.10 benzoate 1,2-dioxygenase
      K05549 benA-xylX; benzoate/toluate 1,2-dioxygenase subunit alpha [EC:1.14.12.10 1.14.12.-]
      K05550 benB-xylY; benzoate/toluate 1,2-dioxygenase subunit beta [EC:1.14.12.10 1.14.12.-]
    1.14.12.11 toluene dioxygenase
      K03268 todC1, bedC1, tcbAa; benzene/toluene/chlorobenzene dioxygenase subunit alpha [EC:1.14.12.3 1.14.12.11 1.14.12.26]
      K16268 todC2, bedC2, tcbAb; benzene/toluene/chlorobenzene dioxygenase subunit beta [EC:1.14.12.3 1.14.12.11 1.14.12.26]
    1.14.12.12 naphthalene 1,2-dioxygenase
      K14579 nahAc, ndoB, nbzAc, dntAc; naphthalene 1,2-dioxygenase subunit alpha [EC:1.14.12.12 1.14.12.23 1.14.12.24]
      K14580 nahAd, ndoC, nbzAd, dntAd; naphthalene 1,2-dioxygenase subunit beta [EC:1.14.12.12 1.14.12.23 1.14.12.24]
    1.14.12.13 2-halobenzoate 1,2-dioxygenase
      K08686 cbdA; 2-halobenzoate 1,2-dioxygenase large subunit [EC:1.14.12.13]
      K20808 cbdB; 2-halobenzoate 1,2-dioxygenase small subunit [EC:1.14.12.13]
    1.14.12.14 2-aminobenzenesulfonate 2,3-dioxygenase
      K15766 absAa; 2-aminobenzenesulfonate 2,3-dioxygenase subunit alpha [EC:1.14.12.14]
      K15767 absAb; 2-aminobenzenesulfonate 2,3-dioxygenase subunit beta [EC:1.14.12.14]
    1.14.12.15 terephthalate 1,2-dioxygenase
      K18074 tphA2; terephthalate 1,2-dioxygenase oxygenase component alpha subunit [EC:1.14.12.15]
      K18075 tphA3; terephthalate 1,2-dioxygenase oxygenase component beta subunit [EC:1.14.12.15]
    1.14.12.16 2-hydroxyquinoline 5,6-dioxygenase
    1.14.12.17 nitric oxide dioxygenase
      K05916 hmp, YHB1; nitric oxide dioxygenase [EC:1.14.12.17]
    1.14.12.18 biphenyl 2,3-dioxygenase
      K08689 bphAa, bphA1, bphA; biphenyl 2,3-dioxygenase subunit alpha [EC:1.14.12.18]
      K15750 bphAb, bphA2, bphE; biphenyl 2,3-dioxygenase subunit beta [EC:1.14.12.18]
    1.14.12.19 3-phenylpropanoate dioxygenase
      K05708 hcaE, hcaA1; 3-phenylpropionate/trans-cinnamate dioxygenase subunit alpha [EC:1.14.12.19]
      K05709 hcaF, hcaA2; 3-phenylpropionate/trans-cinnamate dioxygenase subunit beta [EC:1.14.12.19]
    1.14.12.22 carbazole 1,9a-dioxygenase
      K15751 carAa; carbazole 1,9a-dioxygenase [EC:1.14.12.22]
    1.14.12.23 nitroarene dioxygenase
      K14579 nahAc, ndoB, nbzAc, dntAc; naphthalene 1,2-dioxygenase subunit alpha [EC:1.14.12.12 1.14.12.23 1.14.12.24]
      K14580 nahAd, ndoC, nbzAd, dntAd; naphthalene 1,2-dioxygenase subunit beta [EC:1.14.12.12 1.14.12.23 1.14.12.24]
    1.14.12.24 2,4-dinitrotoluene dioxygenase
      K14579 nahAc, ndoB, nbzAc, dntAc; naphthalene 1,2-dioxygenase subunit alpha [EC:1.14.12.12 1.14.12.23 1.14.12.24]
      K14580 nahAd, ndoC, nbzAd, dntAd; naphthalene 1,2-dioxygenase subunit beta [EC:1.14.12.12 1.14.12.23 1.14.12.24]
    1.14.12.25 p-cumate 2,3-dioxygenase
      K10619 cmtAb; p-cumate 2,3-dioxygenase subunit alpha [EC:1.14.12.25]
      K16303 cmtAc; p-cumate 2,3-dioxygenase subunit beta [EC:1.14.12.25]
    1.14.12.26 chlorobenzene dioxygenase
      K03268 todC1, bedC1, tcbAa; benzene/toluene/chlorobenzene dioxygenase subunit alpha [EC:1.14.12.3 1.14.12.11 1.14.12.26]
      K16268 todC2, bedC2, tcbAb; benzene/toluene/chlorobenzene dioxygenase subunit beta [EC:1.14.12.3 1.14.12.11 1.14.12.26]
  1.14.13 With NADH or NADPH as one donor, and incorporation of one atom of oxygen into the other donor
    1.14.13.1 salicylate 1-monooxygenase
      K00480 E1.14.13.1; salicylate hydroxylase [EC:1.14.13.1]
    1.14.13.2 4-hydroxybenzoate 3-monooxygenase
      K00481 pobA; p-hydroxybenzoate 3-monooxygenase [EC:1.14.13.2]
    1.14.13.4 melilotate 3-monooxygenase
    1.14.13.5 imidazoleacetate 4-monooxygenase
    1.14.13.6 orcinol 2-monooxygenase
    1.14.13.7 phenol 2-monooxygenase (NADPH)
      K03380 E1.14.13.7; phenol 2-monooxygenase (NADPH) [EC:1.14.13.7]
    1.14.13.8 flavin-containing monooxygenase
      K00485 FMO; dimethylaniline monooxygenase (N-oxide forming) / hypotaurine monooxygenase [EC:1.14.13.8 1.8.1.-]
    1.14.13.9 kynurenine 3-monooxygenase
      K00486 KMO, BNA4; kynurenine 3-monooxygenase [EC:1.14.13.9]
    1.14.13.10 2,6-dihydroxypyridine 3-monooxygenase
      K19189 dhpH; 2,6-dihydroxypyridine 3-monooxygenase [EC:1.14.13.10]
    1.14.13.14 trans-cinnamate 2-monooxygenase
    1.14.13.16 cyclopentanone monooxygenase
      K23517 cpnB; cyclopentanone monooxygenase [EC:1.14.13.16]
    1.14.13.18 4-hydroxyphenylacetate 1-monooxygenase
    1.14.13.19 taxifolin 8-monooxygenase
    1.14.13.20 2,4-dichlorophenol 6-monooxygenase
      K10676 tfdB; 2,4-dichlorophenol 6-monooxygenase [EC:1.14.13.20]
    1.14.13.22 cyclohexanone monooxygenase
      K03379 chnB; cyclohexanone monooxygenase [EC:1.14.13.22]
    1.14.13.23 3-hydroxybenzoate 4-monooxygenase
      K19065 mobA; 3-hydroxybenzoate 4-monooxygenase [EC:1.14.13.23]
    1.14.13.24 3-hydroxybenzoate 6-monooxygenase
      K22270 nagX; 3-hydroxybenzoate 6-monooxygenase [EC:1.14.13.24]
    1.14.13.25 methane monooxygenase (soluble)
      K16157 mmoX; methane monooxygenase component A alpha chain [EC:1.14.13.25]
      K16158 mmoY; methane monooxygenase component A beta chain [EC:1.14.13.25]
      K16159 mmoZ; methane monooxygenase component A gamma chain [EC:1.14.13.25]
      K16161 mmoC; methane monooxygenase component C [EC:1.14.13.25]
    1.14.13.27 4-aminobenzoate 1-monooxygenase
    1.14.13.29 4-nitrophenol 2-monooxygenase
      K21726 npcA; 4-nitrophenol 2-monooxygenase / 4-nitrocatechol 4-monooxygenase, oxygenase component [EC:1.14.13.29 1.14.13.166]
      K29135 nphA1; 4-nitrophenol 2-monooxygenase [EC:1.14.13.29]
    1.14.13.31 2-nitrophenol 2-monooxygenase
    1.14.13.32 albendazole monooxygenase
      K17689 CYP3A4; cytochrome P450 family 3 subfamily A4 [EC:1.14.13.32 1.14.14.55 1.14.14.56 1.14.14.57 1.14.14.73 1.14.14.-]
    1.14.13.33 4-hydroxybenzoate 3-monooxygenase [NAD(P)H]
      K29129 PHHA; 4-hydroxybenzoate 3-monooxygenase [NAD(P)H] [EC:1.14.13.33]
    1.14.13.34 leukotriene-E4 20-monooxygenase
    1.14.13.35 anthranilate 3-monooxygenase (deaminating)
    1.14.13.38 anhydrotetracycline 6-monooxygenase
      K14256 oxyS, cts8; anhydrotetracycline 6-monooxygenase / 5a,11a-dehydrotetracycline 5-monooxygenase [EC:1.14.13.38 1.14.13.234]
    1.14.13.39 nitric-oxide synthase (NADPH)
      K13240 NOS1; nitric-oxide synthase, brain [EC:1.14.13.39]
      K13241 NOS2; nitric-oxide synthase, inducible [EC:1.14.13.39]
      K13242 NOS3; nitric-oxide synthase, endothelial [EC:1.14.13.39]
    1.14.13.40 anthraniloyl-CoA monooxygenase
      K09461 E1.14.13.40; anthraniloyl-CoA monooxygenase [EC:1.14.13.40]
    1.14.13.44 2-hydroxybiphenyl 3-monooxygenase
    1.14.13.46 (-)-menthol monooxygenase
    1.14.13.50 pentachlorophenol monooxygenase
      K03391 pcpB; pentachlorophenol monooxygenase [EC:1.14.13.50]
    1.14.13.51 6-oxocineole dehydrogenase
    1.14.13.54 ketosteroid monooxygenase
    1.14.13.58 benzoyl-CoA 3-monooxygenase
    1.14.13.59 L-lysine N6-monooxygenase (NADPH)
      K03897 iucD; lysine N6-hydroxylase [EC:1.14.13.59]
    1.14.13.61 2-hydroxyquinoline 8-monooxygenase
    1.14.13.62 4-hydroxyquinoline 3-monooxygenase
    1.14.13.63 3-hydroxyphenylacetate 6-hydroxylase
      K10438 PHACB, CYP504B1; 3-hydroxyphenylacetate 6-hydroxylase [EC:1.14.13.63]
    1.14.13.64 4-hydroxybenzoate 1-hydroxylase
    1.14.13.66 2-hydroxycyclohexanone 2-monooxygenase
    1.14.13.69 alkene monooxygenase
      K22353 etnC; alkene monooxygenase alpha subunit [EC:1.14.13.69]
      K22354 etnA; alkene monooxygenase beta subunit [EC:1.14.13.69]
      K22357 amoA; alkene monooxygenase alpha subunit [EC:1.14.13.69]
      K22358 amoE; alkene monooxygenase beta subunit [EC:1.14.13.69]
      K22359 amoB; alkene monooxygenase gamma subunit [EC:1.14.13.69]
    1.14.13.81 magnesium-protoporphyrin IX monomethyl ester (oxidative) cyclase
      K04035 E1.14.13.81, acsF, chlE; magnesium-protoporphyrin IX monomethyl ester (oxidative) cyclase [EC:1.14.13.81]
    1.14.13.82 vanillate monooxygenase
      K03862 vanA; vanillate monooxygenase [EC:1.14.13.82]
    1.14.13.83 precorrin-3B synthase
      K02229 cobG; precorrin-3B synthase [EC:1.14.13.83]
    1.14.13.84 4-hydroxyacetophenone monooxygenase
      K14520 hapE; 4-hydroxyacetophenone monooxygenase [EC:1.14.13.84]
    1.14.13.92 phenylacetone monooxygenase
      K18229 PAMO; phenylacetone monooxygenase [EC:1.14.13.92]
    1.14.13.101 senecionine N-oxygenase
      K13608 SNO; senecionine N-oxygenase [EC:1.14.13.101]
    1.14.13.105 monocyclic monoterpene ketone monooxygenase
    1.14.13.107 limonene 1,2-monooxygenase
      K14733 limB; limonene 1,2-monooxygenase [EC:1.14.13.107]
    1.14.13.111 methanesulfonate monooxygenase (NADH)
      K16968 msmA; methanesulfonate monooxygenase subunit alpha [EC:1.14.13.111]
      K16969 msmB; methanesulfonate monooxygenase subunit beta [EC:1.14.13.111]
    1.14.13.113 FAD-dependent urate hydroxylase
      K16839 hpxO; FAD-dependent urate hydroxylase [EC:1.14.13.113]
      K22879 hpyO; FAD-dependent urate hydroxylase [EC:1.14.13.113]
    1.14.13.114 6-hydroxynicotinate 3-monooxygenase
      K14974 nicC; 6-hydroxynicotinate 3-monooxygenase [EC:1.14.13.114]
    1.14.13.122 chlorophyllide-a oxygenase
      K13600 CAO; chlorophyllide a oxygenase [EC:1.14.13.122]
    1.14.13.127 3-(3-hydroxyphenyl)propanoate hydroxylase
      K05712 mhpA; 3-(3-hydroxy-phenyl)propionate hydroxylase [EC:1.14.13.127]
    1.14.13.128 7-methylxanthine demethylase
      K21724 ndmC; 7-methylxanthine demethylase [EC:1.14.13.128]
    1.14.13.130 pyrrole-2-carboxylate monooxygenase
    1.14.13.131 dissimilatory dimethyl sulfide monooxygenase
      K16967 dmoA; dimethyl-sulfide monooxygenase [EC:1.14.13.131]
    1.14.13.135 1-hydroxy-2-naphthoate hydroxylase
    1.14.13.146 taxoid 14beta-hydroxylase
      K20512 CYP725A3; taxoid 14beta-hydroxylase [EC:1.14.13.146]
    1.14.13.148 trimethylamine monooxygenase
      K18277 tmm; trimethylamine monooxygenase [EC:1.14.13.148]
    1.14.13.149 phenylacetyl-CoA 1,2-epoxidase
      K02609 paaA; ring-1,2-phenylacetyl-CoA epoxidase subunit PaaA [EC:1.14.13.149]
      K02611 paaC; ring-1,2-phenylacetyl-CoA epoxidase subunit PaaC [EC:1.14.13.149]
    1.14.13.153 (+)-sabinene 3-hydroxylase
    1.14.13.154 erythromycin 12-hydroxylase
      K14370 eryK, CYP113A; erythromycin 12 hydroxylase [EC:1.14.13.154]
    1.14.13.155 alpha-pinene monooxygenase
    1.14.13.160 (2,2,3-trimethyl-5-oxocyclopent-3-enyl)acetyl-CoA 1,5-monooxygenase
      K21730 otemo; (2,2,3-trimethyl-5-oxocyclopent-3-enyl)acetyl-CoA 1,5-monooxygenase [EC:1.14.13.160]
    1.14.13.161 (+)-camphor 6-exo-hydroxylase
    1.14.13.163 6-hydroxy-3-succinoylpyridine 3-monooxygenase
      K15359 hspA; 6-hydroxy-3-succinoylpyridine 3-monooxygenase [EC:1.14.13.163]
      K18276 hspB; 6-hydroxy-3-succinoylpyridine 3-monooxygenase [EC:1.14.13.163]
    1.14.13.166 4-nitrocatechol 4-monooxygenase
      K21725 pnpA; 4-nitrocatechol/4-nitrophenol 4-monooxygenase [EC:1.14.13.166 1.14.13.167]
      K21726 npcA; 4-nitrophenol 2-monooxygenase / 4-nitrocatechol 4-monooxygenase, oxygenase component [EC:1.14.13.29 1.14.13.166]
    1.14.13.167 4-nitrophenol 4-monooxygenase
      K21725 pnpA; 4-nitrocatechol/4-nitrophenol 4-monooxygenase [EC:1.14.13.166 1.14.13.167]
    1.14.13.168 indole-3-pyruvate monooxygenase
      K11816 YUCCA; indole-3-pyruvate monooxygenase [EC:1.14.13.168]
    1.14.13.170 pentalenolactone D synthase
      K18091 pntE, penE, ptlE; pentalenolactone D synthase [EC:1.14.13.170 1.14.13.171]
    1.14.13.171 neopentalenolactone D synthase
      K18091 pntE, penE, ptlE; pentalenolactone D synthase [EC:1.14.13.170 1.14.13.171]
    1.14.13.172 salicylate 5-hydroxylase
      K18242 nagG; salicylate 5-hydroxylase large subunit [EC:1.14.13.172]
      K18243 nagH; salicylate 5-hydroxylase small subunit [EC:1.14.13.172]
    1.14.13.178 methylxanthine N1-demethylase
      K21722 ndmA; methylxanthine N1-demethylase [EC:1.14.13.178]
    1.14.13.179 methylxanthine N3-demethylase
      K21723 ndmB; methylxanthine N3-demethylase [EC:1.14.13.179]
    1.14.13.180 aklavinone 12-hydroxylase
      K15950 dnrF, rdmE; aklavinone 12-hydroxylase [EC:1.14.13.180]
    1.14.13.181 13-deoxydaunorubicin hydroxylase
      K15955 doxA, CYP129A; 13-deoxydaunorubicin hydroxylase [EC:1.14.13.181]
    1.14.13.182 2-heptyl-3-hydroxy-4(1H)-quinolone synthase
      K17940 pqsH; 2-heptyl-3-hydroxy-4(1H)-quinolone synthase [EC:1.14.13.182]
      K29171 aqdB; 2-heptyl-3-hydroxy-4(1H)-quinolone synthase [EC:1.14.13.182]
    1.14.13.187 L-evernosamine nitrososynthase
      K27592 evdC; L-evernosamine nitrososynthase [EC:1.14.13.187]
    1.14.13.189 5-methyl-1-naphthoate 3-hydroxylase
      K21376 aziB1; 5-methyl-1-naphthoate 3-hydroxylase [EC:1.14.13.189]
    1.14.13.195 L-ornithine N5-monooxygenase (NADPH)
      K10531 pvdA, SIDA; L-ornithine N5-monooxygenase [EC:1.14.13.195 1.14.13.196]
    1.14.13.196 L-ornithine N5-monooxygenase [NAD(P)H]
      K10531 pvdA, SIDA; L-ornithine N5-monooxygenase [EC:1.14.13.195 1.14.13.196]
    1.14.13.200 tetracenomycin A2 monooxygenase-dioxygenase
      K15972 tcmG, elmG; tetracenomycin A2 monooxygenase-dioxygenase [EC:1.14.13.200]
    1.14.13.208 benzoyl-CoA 2,3-epoxidase
      K15511 boxA; benzoyl-CoA 2,3-epoxidase subunit A [EC:1.14.13.208]
      K15512 boxB; benzoyl-CoA 2,3-epoxidase subunit B [EC:1.14.13.208]
    1.14.13.209 salicyloyl-CoA 5-hydroxylase
      K21684 sdgC; salicyloyl-CoA 5-hydroxylase [EC:1.14.13.209]
    1.14.13.210 4-methyl-5-nitrocatechol 5-monooxygenase
      K21683 dntB; 4-methyl-5-nitrocatechol 5-monooxygenase [EC:1.14.13.210]
    1.14.13.211 rifampicin monooxygenase
      K21267 iri, rox; rifampicin monooxygenase [EC:1.14.13.211]
    1.14.13.212 1,3,7-trimethyluric acid 5-monooxygenase
      K00492 tmuM; 1,3,7-trimethyluric acid 5-monooxygenase [EC:1.14.13.212]
    1.14.13.215 protoasukamycin 4-monooxygenase
      K27593 asuE1; protoasukamycin 4-monooxygenase [EC:1.14.13.215]
    1.14.13.216 asperlicin C monooxygenase
    1.14.13.217 protodeoxyviolaceinate monooxygenase
      K20089 vioD; protodeoxyviolaceinate monooxygenase [EC:1.14.13.217]
    1.14.13.218 5-methylphenazine-1-carboxylate 1-monooxygenase
      K20940 phzS; 5-methylphenazine-1-carboxylate 1-monooxygenase [EC:1.14.13.218]
    1.14.13.219 resorcinol 4-hydroxylase (NADPH)
      K20943 E1.14.13.219; resorcinol 4-hydroxylase (NADPH) [EC:1.14.13.219]
    1.14.13.220 resorcinol 4-hydroxylase (NADH)
      K20944 tsdB; resorcinol 4-hydroxylase (NADH) [EC:1.14.13.220]
    1.14.13.222 aurachin C monooxygenase/isomerase
      K21272 auaG; aurachin C monooxygenase/isomerase [EC:1.14.13.222]
    1.14.13.223 3-hydroxy-4-methylanthranilyl-[aryl-carrier protein] 5-monooxygenase
      K21280 sibG; 3-hydroxy-4-methylanthranilyl-[aryl-carrier protein] 5-monooxygenase [EC:1.14.13.223]
    1.14.13.224 violacein synthase
      K20090 vioC; violacein synthase [EC:1.14.13.224]
    1.14.13.225 F-actin monooxygenase
      K19947 MICAL; F-actin monooxygenase [EC:1.14.13.225]
    1.14.13.226 acetone monooxygenase (methyl acetate-forming)
      K18371 acmA; acetone monooxygenase (methyl acetate-forming) [EC:1.14.13.226]
    1.14.13.227 propane 2-monooxygenase
      K18223 prmA; propane 2-monooxygenase large subunit [EC:1.14.13.227]
      K18224 prmC; propane 2-monooxygenase small subunit [EC:1.14.13.227]
    1.14.13.228 jasmonic acid 12-hydroxylase
    1.14.13.229 tert-butyl alcohol monooxygenase
      K21323 mdpJ; tert-butyl alcohol monooxygenase / tert-amyl alcohol desaturase [EC:1.14.13.229 1.14.19.48]
    1.14.13.230 butane monooxygenase (soluble)
      K21317 bmoX; butane monooxygenase alpha subunit [EC:1.14.13.230]
      K21318 bmoY; butane monooxygenase beta subunit [EC:1.14.13.230]
      K21319 bmoZ; butane monooxygenase gamma subunit [EC:1.14.13.230]
    1.14.13.231 tetracycline 11a-monooxygenase
      K18221 tetX; tetracycline 11a-monooxygenase, tetracycline resistance protein [EC:1.14.13.231]
    1.14.13.232 6-methylpretetramide 4-monooxygenase
      K14252 oxyL; 6-methylpretetramide 4-monooxygenase / 4-hydroxy-6-methylpretetramide 12a-monooxygenase [EC:1.14.13.232 1.14.13.233]
      K14253 oxyE; 6-methylpretetramide 4-monooxygenase [EC:1.14.13.232]
    1.14.13.233 4-hydroxy-6-methylpretetramide 12a-monooxygenase
      K14252 oxyL; 6-methylpretetramide 4-monooxygenase / 4-hydroxy-6-methylpretetramide 12a-monooxygenase [EC:1.14.13.232 1.14.13.233]
    1.14.13.234 5a,11a-dehydrotetracycline 5-monooxygenase
      K14256 oxyS, cts8; anhydrotetracycline 6-monooxygenase / 5a,11a-dehydrotetracycline 5-monooxygenase [EC:1.14.13.38 1.14.13.234]
    1.14.13.235 indole-3-acetate monooxygenase
      K22027 iacA; indole-3-acetate monooxygenase [EC:1.14.13.235]
    1.14.13.236 toluene 4-monooxygenase
      K15760 tmoA, tbuA1, touA; toluene monooxygenase system protein A [EC:1.14.13.236 1.14.13.-]
      K15761 tmoB, tbuU, touB; toluene monooxygenase system protein B [EC:1.14.13.236 1.14.13.-]
      K15763 tmoD, tbuV, touD; toluene monooxygenase system protein D [EC:1.14.13.236 1.14.13.-]
      K15764 tmoE, tbuA2, touE; toluene monooxygenase system protein E [EC:1.14.13.236 1.14.13.-]
    1.14.13.237 aliphatic glucosinolate S-oxygenase
      K22324 GS-OX; aliphatic glucosinolate S-oxygenase [EC:1.14.13.237]
    1.14.13.238 dimethylamine monooxygenase
      K22342 dmmA; dimethylamine monooxygenase subunit A [EC:1.14.13.238]
      K22343 dmmB; dimethylamine monooxygenase subunit B [EC:1.14.13.238]
      K22344 dmmC; dimethylamine monooxygenase subunit C [EC:1.14.13.238]
    1.14.13.239 carnitine monooxygenase
      K22443 cntA; carnitine monooxygenase subunit [EC:1.14.13.239]
      K22444 cntB; carnitine monooxygenase subunit [EC:1.14.13.239]
    1.14.13.240 2-polyprenylphenol 6-hydroxylase
      K18800 ubiI; 2-polyprenylphenol 6-hydroxylase [EC:1.14.13.240]
    1.14.13.241 5-pyridoxate monooxygenase
    1.14.13.242 3-hydroxy-2-methylpyridine-5-carboxylate monooxygenase
      K18071 mhpco; 2-methyl-3-hydroxypyridine 5-carboxylic acid dioxygenase [EC:1.14.13.242]
    1.14.13.243 toluene 2-monooxygenase
      K16242 dmpN, poxD, tomA3; phenol/toluene 2-monooxygenase (NADH) P3/A3 [EC:1.14.13.244 1.14.13.243]
      K16243 dmpL, poxB, tomA1; phenol/toluene 2-monooxygenase (NADH) P1/A1 [EC:1.14.13.244 1.14.13.243]
      K16244 dmpM, poxC, tomA2; phenol/toluene 2-monooxygenase (NADH) P2/A2 [EC:1.14.13.244 1.14.13.243]
      K16245 dmpO, poxE, tomA4; phenol/toluene 2-monooxygenase (NADH) P4/A4 [EC:1.14.13.244 1.14.13.243]
      K16246 dmpP, poxF, tomA5; phenol/toluene 2-monooxygenase (NADH) P5/A5 [EC:1.14.13.244 1.14.13.243]
    1.14.13.244 phenol 2-monooxygenase (NADH)
      K16242 dmpN, poxD, tomA3; phenol/toluene 2-monooxygenase (NADH) P3/A3 [EC:1.14.13.244 1.14.13.243]
      K16243 dmpL, poxB, tomA1; phenol/toluene 2-monooxygenase (NADH) P1/A1 [EC:1.14.13.244 1.14.13.243]
      K16244 dmpM, poxC, tomA2; phenol/toluene 2-monooxygenase (NADH) P2/A2 [EC:1.14.13.244 1.14.13.243]
      K16245 dmpO, poxE, tomA4; phenol/toluene 2-monooxygenase (NADH) P4/A4 [EC:1.14.13.244 1.14.13.243]
      K16246 dmpP, poxF, tomA5; phenol/toluene 2-monooxygenase (NADH) P5/A5 [EC:1.14.13.244 1.14.13.243]
    1.14.13.245 assimilatory dimethylsulfide S-monooxygenase
    1.14.13.246 4beta-methylsterol monooxygenase
      K23556 sdmA; 4beta-methylsterol monooxygenase [EC:1.14.13.246]
    1.14.13.247 stachydrine N-demethylase
      K24003 stc2, hpbB; stachydrine N-demethylase [EC:1.14.13.247]
    1.14.13.248 L-aspartate N-monooxygenase (nitrosuccinate-forming)
      K25562 creE; L-aspartate N-monooxygenase (nitrosuccinate-forming) [EC:1.14.13.248]
    1.14.13.249 3-amino-4-hydroxybenzoate 2-monooxygenase
      K25563 creL, ptmB3; 3-amino-4-hydroxybenzoate 2-monooxygenase [EC:1.14.13.249]
    1.14.13.250 nitrosourea synthase
      K25564 sznF, stzF; nitrosourea synthase [EC:1.14.13.250]
    1.14.13.251 glycine betaine monooxygenase
      K00479 gbcA, bmoA; glycine betaine monooxygenase A [EC:1.14.13.251]
      K21832 gbcB, bmoB; glycine betaine monooxygenase B [EC:1.14.13.251]
    1.14.13.252 putrescine N-hydroxylase
      K27501 alcA, pubA, fbsI, desB, bibB, rhbE; putrescine/cadaverine/1,3-diaminopropane N-hydroxylase [EC:1.14.13.252 1.14.13.-]
    1.14.13.253 3-demethoxyubiquinone 3-hydroxylase (NADH)
      K28034 COQ7; 3-demethoxyubiquinone 3-hydroxylase (NADH) [EC:1.14.13.253]
  1.14.14 With reduced flavin or flavoprotein as one donor, and incorporation of one atom of oxygen into the other donor
    1.14.14.1 unspecific monooxygenase
      K00490 CYP4F; cytochrome P450 family 4 subfamily F [EC:1.14.14.1]
      K07408 CYP1A1; cytochrome P450 family 1 subfamily A1 [EC:1.14.14.1]
      K07409 CYP1A2; cytochrome P450 family 1 subfamily A2 [EC:1.14.14.1]
      K07410 CYP1B1; cytochrome P450 family 1 subfamily B1 [EC:1.14.14.1]
      K07411 CYP2A; cytochrome P450 family 2 subfamily A [EC:1.14.14.1]
      K07412 CYP2B; cytochrome P450 family 2 subfamily B [EC:1.14.14.1]
      K07413 CYP2C; cytochrome P450 family 2 subfamily C [EC:1.14.14.1]
      K07414 CYP2D; cytochrome P450 family 2 subfamily D [EC:1.14.14.1]
      K07416 CYP2F; cytochrome P450 family 2 subfamily F [EC:1.14.14.1]
      K07418 CYP2J; cytochrome P450 family 2 subfamily J [EC:1.14.14.1 1.14.14.73 1.14.14.74 1.14.14.75]
      K07420 CYP2S1; cytochrome P450 family 2 subfamily S1 [EC:1.14.14.1]
      K07424 CYP3A; cytochrome P450 family 3 subfamily A [EC:1.14.14.1]
      K07426 CYP4B1; cytochrome P450 family 4 subfamily B1 [EC:1.14.14.1]
      K07428 CYP4X; cytochrome P450 family 4 subfamily X [EC:1.14.14.1]
      K07429 CYP4Z; cytochrome P450 family 4 subfamily Z [EC:1.14.14.1]
      K14338 cypD_E, CYP102A, CYP505; cytochrome P450 / NADPH-cytochrome P450 reductase [EC:1.14.14.1 1.6.2.4]
      K17685 CYP2A13; cytochrome P450 family 2 subfamily A13 [EC:1.14.14.1]
      K17687 CYP4A11; cytochrome P450 family 4 subfamily A11 [EC:1.14.14.1]
      K17690 CYP3A5; cytochrome P450 family 3 subfamily A5 [EC:1.14.14.1]
      K17691 CYP3A7; cytochrome P450 family 3 subfamily A7 [EC:1.14.14.1]
      K17692 CYP3A43; cytochrome P450 family 3 subfamily A43 [EC:1.14.14.1]
      K17712 CYP2D6; cytochrome P450 family 2 subfamily D6 [EC:1.14.14.1]
      K17718 CYP2C8; cytochrome P450 family 2 subfamily C8 [EC:1.14.14.1]
      K17720 CYP2C18; cytochrome P450 family 2 subfamily C18 [EC:1.14.14.1]
      K17728 CYP4F8; cytochrome P450 family 4 subfamily F8 [EC:1.14.14.1]
      K17729 CYP4F11; cytochrome P450 family 4 subfamily F11 [EC:1.14.14.1 1.14.14.78]
      K17730 CYP4F12; cytochrome P450 family 4 subfamily F12 [EC:1.14.14.1]
    1.14.14.3 bacterial luciferase
      K00494 luxA; alkanal monooxygenase alpha chain [EC:1.14.14.3]
      K15854 luxB; alkanal monooxygenase beta chain [EC:1.14.14.3]
    1.14.14.5 alkanesulfonate monooxygenase
      K04091 ssuD, msuD; alkanesulfonate monooxygenase [EC:1.14.14.5 1.14.14.34]
    1.14.14.8 anthranilate 3-monooxygenase (FAD)
      K16901 K16901; anthranilate 3-monooxygenase (FAD) / 4-hydroxyphenylacetate 3-monooxygenase [EC:1.14.14.8 1.14.14.9]
    1.14.14.9 4-hydroxyphenylacetate 3-monooxygenase
      K00483 hpaB; 4-hydroxyphenylacetate 3-monooxygenase [EC:1.14.14.9]
      K16901 K16901; anthranilate 3-monooxygenase (FAD) / 4-hydroxyphenylacetate 3-monooxygenase [EC:1.14.14.8 1.14.14.9]
      K23492 C2-hpah; 4-hydroxyphenylacetate 3-monooxygenase [EC:1.14.14.9]
    1.14.14.10 nitrilotriacetate monooxygenase
      K20147 ntaA, nmoA; nitrilotriacetate monooxygenase [EC:1.14.14.10]
    1.14.14.11 styrene monooxygenase
      K14481 styA; styrene monooxygenase [EC:1.14.14.11]
    1.14.14.12 3-hydroxy-9,10-secoandrosta-1,3,5(10)-triene-9,17-dione monooxygenase
      K16047 hsaA; 3-hydroxy-9,10-secoandrosta-1,3,5(10)-triene-9,17-dione monooxygenase [EC:1.14.14.12]
    1.14.14.13 4-(gamma-L-glutamylamino)butanoyl-[BtrI acyl-carrier protein] monooxygenase
      K13561 btrO; 4-(gamma-L-glutamylamino)butanoyl-[BtrI acyl-carrier protein] monooxygenase [EC:1.14.14.13]
    1.14.14.14 aromatase
      K07434 CYP19A; aromatase [EC:1.14.14.14]
    1.14.14.15 (3S)-3-amino-3-(3-chloro-4-hydroxyphenyl)propanoyl-[peptidyl-carrier protein SgcC2] monooxygenase
      K21184 sgcC, mdpC; two-component FAD-dependent monooxygenase [EC:1.14.14.15 1.14.14.-]
    1.14.14.16 steroid 21-monooxygenase
      K00513 CYP21A; steroid 21-monooxygenase [EC:1.14.14.16]
    1.14.14.17 squalene monooxygenase
      K00511 SQLE, ERG1; squalene monooxygenase [EC:1.14.14.17]
    1.14.14.18 heme oxygenase (biliverdin-producing)
      K00510 HMOX1; heme oxygenase 1 [EC:1.14.14.18]
      K21418 HMOX2; heme oxygenase 2 [EC:1.14.14.18]
    1.14.14.19 steroid 17alpha-monooxygenase
      K00512 CYP17A; steroid 17alpha-monooxygenase / 17alpha-hydroxyprogesterone deacetylase [EC:1.14.14.19 1.14.14.32]
    1.14.14.20 phenol 2-monooxygenase (FADH2)
    1.14.14.21 dibenzothiophene monooxygenase
      K22219 dszC; dibenzothiophene monooxygenase [EC:1.14.14.21]
    1.14.14.22 dibenzothiophene sulfone monooxygenase
      K22220 dszA; dibenzothiophene sulfone monooxygenase [EC:1.14.14.22]
    1.14.14.23 cholesterol 7alpha-monooxygenase
